Text mining of the figure suggests these Homo sapiens genes: SYK, SRC, GSK3B

Caption: LMP2A induces signaling pathways that promote membrane localization of αV-integrin and epithelial migration. This schematic diagram summarizes the data on mechanisms of LMP2A-induced migration. LMP2A induced two distinct signaling pathways from the ITAM domain by activating Syk and Akt. Syk and Akt promoted translocation of αV-integrin to membrane-enriched compartments of epithelial cells and subsequent activation of FAK and Src to control migration. A separate signaling pathway initiated by Akt through inhibition of GSK3β may also relieve an inhibitory phosphorylation of FAK to promote migration. TCN, triciribine; FAKI, FAK inhibitors; PP2, Src inhibitor.
Paper: Epstein-Barr Virus Latent Membrane Protein-2A Induces ITAM/Syk- and Akt-Dependent Epithelial Migration through αV-Integrin Membrane Translocation. Julie A. Fotheringham, et al. J Virol. 2012 Oct;86(19):10308-10320. PMC3457296, F8
Pathway figure: LMP2A induces signaling pathways that promote membrane localization of AV-integrin and epithelial migration
